Engineering biosynthesis of the anticancer alkaloid noscapine in yeast
Engineering biosynthesis of the anticancer alkaloid noscapine in yeast. Yanran Li, et al. Nat Commun. 2016;7:12137. PMC4935968, F1

Biosynthetic pathways from norlaudanosoline, 12, to noscapine, 1, proposed according to in situ virus-induced gene silencing experiments in P. somniferum (green), in vitro characterization (blue) and pathway reconstitution in yeast (yellow). Solid colour: proposed major biosynthetic pathway to noscapine; faded colour: putative side reaction due to enzyme promiscuity; solid arrow: characterized enzymatic step; dashed arrow: unverified enzymatic step.
